Thiamine diphosphate biosynthesis in Lactobacillus acidophilus (strain ATCC 700396 / NCK56 / N2 / NCFM)

Class: Cofactor biosynthesis

Member: Probable tRNA sulfurtransferase, gene thiI (LBA0790), UniProt Q5FKW9, EC 2.8.1.4
  [ThiI sulfur-carrier protein]-S-sulfanyl-L-cysteine + a uridine in tRNA + 2 reduced [2Fe-2S]-[ferredoxin] + ATP + H(+) = [ThiI sulfur-carrier protein]-L-cysteine + a 4-thiouridine in tRNA + 2 oxidized [2Fe-2S]-[ferredoxin] + AMP + diphosphate [RHEA:24176]
  [ThiS sulfur-carrier protein]-C-terminal Gly-Gly-AMP + S-sulfanyl-L-cysteinyl-[cysteine desulfurase] + AH2 = [ThiS sulfur-carrier protein]-C-terminal-Gly-aminoethanethioate + L-cysteinyl-[cysteine desulfurase] + A + AMP + 2 H(+) [RHEA:43340]
  Location: Cytoplasm
  Function: Catalyzes the ATP-dependent transfer of a sulfur to tRNA to produce 4-thiouridine in position 8 of tRNAs, which functions as a near-UV photosensor. Also catalyzes the transfer of sulfur to the sulfur carrier protein ThiS, forming ThiS-thiocarboxylate. This is a step in the synthesis of thiazole, in the thiamine biosynthesis pathway. The sulfur is donated as persulfide by IscS.
  Evidence for the pathway: by sequence model
